Proposed TLR signaling network modified from previous reports (; ; )
Host Responses from Innate to Adaptive Immunity after Vaccination: Molecular and Cellular Events. Sang-Moo Kang, et al. Mol Cells. 2009 Jan 31;27(1):5-14. PMC6280669, Fig. 2

Proposed TLR signaling network modified from previous reports (; ; ). MyD88, myeloid differentiation factor 88. TIRAP, TRIF, Toll-interleukin 1 receptor (TIR) domain-containing adaptor proteins. TRAM, TRIF-related adaptor molecule. Rac1, a GTPase belonging to the RAS family. PI3K, phosphoinositide 3-kinase. Akt, a kinase involved in PI3K signaling pathway. IRAK, IL-1 receptor-associated kinase. NF-κB, nuclear factor kappa B. AP1, activating protein-1. IRF, interferon regulatory factor. RANTES, regulated upon activation normal T cell expressed and secreted. TAK, transforming growth factor β-activated kinase. IKK, I-kappa B kinase complex. MAPK, mitogen-activated protein kinase. ERK, extracellular signal-regulated kinase. JNK, c-Jun N-terminal kinase.

Automatic matches of the figure's words to Homo sapiens gene names (unchecked): TLR1, CD14, IRAK4, RAC1, TRAF6, IRAK1, TRAF3, IRF7, IRF3, CD40, IL1B, CD80, CD86, TIRAP
